MNXR152947: Phenylacetaldehyde:NAD+ oxidoreductase

Reaction: NADH (MNXM10) + H(+) (MNXM1) + phenyl acetate (MNXM737266) = 2-phenylacetaldehyde (MNXM473) + NAD(+) (MNXM8) + H2O (WATER)
Mass and charge balanced.
Compounds:
- NADH (MNXM10; chebi:57945), C21H27N7O14P2, charge -2, SMILES NC(=O)C1=CN([C@@H]2O[C@H](COP(=O)([O-])OP(=O)([O-])OC[C@H]3O[C@@H](N4C=NC5=C4N=CN=C5N)[C@H](O)[C@@H]3O)[C@@H](O)[C@H]2O)C=CC1
- H(+) (MNXM1; mnx:PROTON), H, charge 1, SMILES [H+]
- phenyl acetate (MNXM737266; chebi:8082), C8H8O2, charge 0, SMILES CC(=O)OC1=CC=CC=C1
- 2-phenylacetaldehyde (MNXM473; chebi:16424), C8H8O, charge 0, SMILES O=CCC1=CC=CC=C1
- NAD(+) (MNXM8; chebi:57540), C21H26N7O14P2, charge -1, SMILES NC(=O)C1=CC=C[N+]([C@@H]2O[C@H](COP(=O)([O-])OP(=O)([O-])OC[C@H]3O[C@@H](N4C=NC5=C4N=CN=C5N)[C@H](O)[C@@H]3O)[C@@H](O)[C@H]2O)=C1
- H2O (WATER; mnx:WATER), H2O, charge 0, SMILES [H]O[H]
EC numbers: 1.2.1.39 (phenylacetaldehyde dehydrogenase); 1.2.1.5 (aldehyde dehydrogenase [NAD(P)(+)])

The same reaction in each source database:
- ModelSEED rxn01840 (Phenylacetaldehyde:NAD+ oxidoreductase; R02536; aldehyde dehydrogenase (phenylacetaldehyde, NAD); phenylacetaldehyde dehydrogenase; phenylacetaldehyde:NAD+ oxidoreductase): H2O + NAD + alpha-Tolualdehyde = NADH + H+ + PACT
- ModelSEED rxn29989 (aldehyde dehydrogenase (phenylacetaldehyde, NAD); ALDD19x; Phenylacetaldehyde:NAD+ oxidoreductase; phenylacetaldehyde dehydrogenase; phenylacetaldehyde:NAD+ oxidoreductase): H2O + NAD + alpha-Tolualdehyde = NADH + H+ + PACT
